# Trioxsalen (USP)
KEGG drug D01034
Also called: Trioxysalen (JAN/INN); Trisoralen (TN)

[Properties]
Formula: C14H12O3
Exact mass: 228.0786
Mol weight: 228.24

[Efficacy]
Pigmentation agent

[Classification]
Anatomical Therapeutic Chemical (ATC) classification > D DERMATOLOGICALS > D05 ANTIPSORIATICS > D05A ANTIPSORIATICS FOR TOPICAL USE > D05AD Psoralens for topical use > D05AD01 Trioxysalen
Anatomical Therapeutic Chemical (ATC) classification > D DERMATOLOGICALS > D05 ANTIPSORIATICS > D05B ANTIPSORIATICS FOR SYSTEMIC USE > D05BA Psoralens for systemic use > D05BA01 Trioxysalen

[Comment]
Psoralen derivative
Same as: C09314
ATC code: D05AD01 D05BA01

[Cross-references]
CAS: 3902-71-4
PubChem: 7848097
ChEBI: 28329
LigandBox: D01034
NIKKAJI: J3.411H
